Polg (MGI:MGI:1196389)
GO-CAM causal activity model. Organism: Mus musculus.

Annotated activities:
- Polg has DNA-directed DNA polymerase activity [sequence orthology: PMID 15164064]
- Polg has exonuclease activity [direct assay: PMID 15164064]
- Polg acts causally upstream of or within determination of adult lifespan [mutant phenotype: PMID 15164064]
- Polg acts causally upstream of or within mitochondrial DNA replication (occurs in embryo) [mutant phenotype: PMID 15888483]
- Polg has protein binding; input Dnaja3 [physical interaction: PMID 16327803]
Other statements:
- Polg (located in mitochondrial inner membrane) [high throughput direct assay: PMID 12865426]
- Polg (located in mitochondrion (part of brain)) [high throughput direct assay: PMID 14651853]
- Polg (located in mitochondrion (part of liver)) [high throughput direct assay: PMID 14651853]
- Polg (located in mitochondrion (part of metanephros)) [high throughput direct assay: PMID 14651853]
- Polg (located in mitochondrion) [high throughput direct assay: PMID 18614015]
- Polg (part of protein-containing complex) [sequence orthology: PMID 25378300]